Organism: Homo sapiens

Complexes listed under this subunit:
- [this subunit] x2 [PDB; PDB:3ner]
- HT_DM_Cluster274: [this subunit], FADS2, CYB5A, MTPN [Compleat; PMID 22036573]

Subunit: CYB5B